Fin morphogenesis enabled by slc43a2a, kcnh2a and kcnk5b Drer
GO-CAM causal activity model. Organism: Danio rerio.

Activities:
1. activity of slc43a2a [mutant phenotype: PMID 34534441]
   is causally upstream of or within fin morphogenesis [mutant phenotype: PMID 34534441]

2. activity of kcnh2a [mutant phenotype: PMID 34534441]
   is causally upstream of or within fin morphogenesis [mutant phenotype: PMID 34534441]

3. activity of kcnk5b [mutant phenotype: PMID 34534441]
   is causally upstream of or within fin morphogenesis [mutant phenotype: PMID 34534441]
Other statements:
- fin morphogenesis
- kcnh2a
- molecular_function
- slc43a2a

Gene products: kcnh2a, kcnk5b, slc43a2a